One subsystem of Haecon_GEMv05, a genome-scale metabolic model of Haemonchus contortus: 14 reactions and 10 genes.

1. MAR06393
   hydroxide + monodehydroascorbate -> dehydroascorbic acid + H2O  (cytosol)
   Evidence: PMID 11160563

2. MAR06394, EC 1.8.5.-
   ascorbate + lipoic acid <-> dehydroascorbic acid + dihydrolipoate  (cytosol)
   Evidence: PMID 11160563

3. MAR06396
   dehydroascorbic acid + H+ + NADPH -> ascorbate + NADP+  (cytosol)
   Genes: V3C99_005585 or V3C99_005586 or V3C99_005591

4. MAR08619
   ascorbate + 2 H+ + 2 O2- -> dehydroascorbic acid + 2 H2O2  (cytosol)

5. glutathione:dehydroascorbate oxidoreductase
   dehydroascorbic acid + 2 GSH -> ascorbate + GSSG  (cytosol)

6. L-Dehydroascorbate lactonohydrolase
   dehydroascorbic acid + H2O -> 2,3-diketo-L-gulonate  (cytosol)

7. MAR08622
   2,3-diketo-L-gulonate + H2O -> CO2 + L-lyxonate  (cytosol)

8. MAR08623
   2,3-diketo-L-gulonate + H2O -> CO2 + L-xylonate  (cytosol)

9. MAR08624
   2,3-diketo-L-gulonate + H2O2 -> 2 H+ + oxalate + threonate  (cytosol)

10. MAR08625
   2,3-diketo-L-gulonate + H2O -> H+ + L-erythrulose + oxalate  (cytosol)

11. MAR06405, EC 3.1.1.13
   H2O + lipoyllysine <-> lipoic acid + lysine  (cytosol)
   Genes: V3C99_000399 or V3C99_000401 or V3C99_000731
   Evidence: PMID 2502979

12. MAR08345
   D-glucurono-6,3-lactone + H2O <-> glucuronate + H+  (endoplasmic reticulum)

13. MAR08348
   D-glucurono-6,3-lactone + H+ + NADPH <-> L-gulono-1,4-lactone + NADP+  (cytosol)

14. D-Glucuronolactone:NAD+ oxidoreductase, EC 1.2.1.3
   D-glucurono-6,3-lactone + 2 H2O + NAD+ -> D-glucarate + 3 H+ + NADH  (cytosol)
   Genes: V3C99_001141 or V3C99_001712 or V3C99_013685 or V3C99_013686

Genes: V3C99_005585, V3C99_005586, V3C99_005591, V3C99_000399, V3C99_000401, V3C99_000731, V3C99_001141, V3C99_001712, V3C99_013685, V3C99_013686

Subsystem: Ascorbate and aldarate metabolism